Compound: CoA-glutathione
KEGG compound C00920
Also called: Coenzyme A-glutathione mixed disulfide

## Properties
Formula: C31H51N10O22P3S2
Exact mass: 1072.1834
Mol weight: 1072.85

## Reactions
CoA + Glutathione disulfide <=> CoA-glutathione + Glutathione (R01111, EC 1.8.4.3)
CoA + Glutathione + NADP+ <=> CoA-glutathione + NADPH + H+ (R05714, EC 1.8.1.10)

## Cross-references
CAS: 6477-52-7
PubChem: 4174
ChEBI: 17586
NIKKAJI: J2.731.005B
